Type: protein
Organism: Homo sapiens

Curated causal relations that act on it:
- PEX1 (Peroxisomal ATPase PEX1) up-regulates the activity of [this protein] by binding.
  Evidence (PMID 16314507; Cricetulus griseus): Pex1, Pex6, and Pex26 are involved in [this protein] export from peroxisomes., we found that Pex1 and Pex6 bind to [this protein] (Fig. (Fig.6). Therefore, it is conceivable that Pex1 and Pex6 pull out [this protein] from peroxisome membranes in an ATP-dependent manner.
- PEX14 (Peroxisomal membrane protein PEX14) up-regulates the activity of [this protein] by binding.
  Evidence (PMID 15798189; in vitro): The peroxisomal docking complex is a key component of the import machinery for matrix proteins. The core protein of this complex, Pex14, is thought to represent the initial docking site for the import receptors [this protein] and Pex7.
- PEX6 (Peroxisomal ATPase PEX6) up-regulates the activity of [this protein] by binding.
  Evidence (PMID 16314507; Cricetulus griseus): Pex1, Pex6, and Pex26 are involved in [this protein] export from peroxisomes., we found that Pex1 and Pex6 bind to [this protein] (Fig. (Fig.6). Therefore, it is conceivable that Pex1 and Pex6 pull out [this protein] from peroxisome membranes in an ATP-dependent manner.
- ATM (Serine-protein kinase ATM) up-regulates the activity of [this protein] by phosphorylation at Ser141 (DYNETDWsQEFISEV).
  Evidence (PMID 26344566; Homo sapiens, HEK-293 cell): Specificity for autophagy of peroxisomes (pexophagy) is provided by ATM phosphorylation of [this protein] at Ser 141, which promotes [this protein] monoubiquitylation at Lys 209, and recognition of ubiquitylated [this protein] by the autophagy adaptor protein p62, directing the autophagosome to peroxisomes to induce pexophagy.
- PEX12 (Peroxisome assembly protein 12) up-regulates the activity of [this protein] by ubiquitination.
  Evidence (PMID 19687296; in vitro): Here we report on the identification of the protein-ubiquitin ligases that are responsible for the ubiquitination of the peroxisomal protein import receptor [this protein]. It is demonstrated that each of the three RING peroxins Pex2, Pex10, and Pex12 exhibits ubiquitin-protein isopeptide ligase activity. Our results show that Pex2 mediates the Ubc4-dependent polyubiquitination whereas Pex12 facilitates the Pex4-dependent monoubiquitination of [this protein].While polyubiquitinated [this protein] is degraded by the proteasome, monoubiquitinated [this protein] is destined for a new round of the receptor cycle.
- UBE2D1 (Ubiquitin-conjugating enzyme E2 D1) up-regulates the activity of [this protein] by ubiquitination.
  Evidence (PMID 19687296; in vitro): Here we report on the identification of the protein-ubiquitin ligases that are responsible for the ubiquitination of the peroxisomal protein import receptor [this protein]. It is demonstrated that each of the three RING peroxins Pex2, Pex10, and Pex12 exhibits ubiquitin-protein isopeptide ligase activity. Our results show that Pex2 mediates the Ubc4-dependent polyubiquitination whereas Pex12 facilitates the Pex4-dependent monoubiquitination of [this protein].While polyubiquitinated [this protein] is degraded by the proteasome, monoubiquitinated [this protein] is destined for a new round of the receptor cycle.
- PEX2 (Peroxisome biogenesis factor 2) destabilizes [this protein] by ubiquitination.
  Evidence (PMID 19687296; in vitro): Here we report on the identification of the protein-ubiquitin ligases that are responsible for the ubiquitination of the peroxisomal protein import receptor [this protein]. It is demonstrated that each of the three RING peroxins Pex2, Pex10, and Pex12 exhibits ubiquitin-protein isopeptide ligase activity. Our results show that Pex2 mediates the Ubc4-dependent polyubiquitination whereas Pex12 facilitates the Pex4-dependent monoubiquitination of [this protein].While polyubiquitinated [this protein] is degraded by the proteasome, monoubiquitinated [this protein] is destined for a new round of the receptor cycle.
- UBE2D2 (Ubiquitin-conjugating enzyme E2 D2) destabilizes [this protein] by ubiquitination.
  Evidence (PMID 19687296; in vitro): Here we report on the identification of the protein-ubiquitin ligases that are responsible for the ubiquitination of the peroxisomal protein import receptor [this protein]. It is demonstrated that each of the three RING peroxins Pex2, Pex10, and Pex12 exhibits ubiquitin-protein isopeptide ligase activity. Our results show that Pex2 mediates the Ubc4-dependent polyubiquitination whereas Pex12 facilitates the Pex4-dependent monoubiquitination of [this protein].While polyubiquitinated [this protein] is degraded by the proteasome, monoubiquitinated [this protein] is destined for a new round of the receptor cycle.

Regulated entity: PEX5
Identifier: P50542
Protein name: Peroxisomal targeting signal 1 receptor